Organism: Mus musculus
Source: PhosphoSitePlus regulatory sites

Modified sites with a known effect (1):
- S96 phosphorylation: KSEKRPPsPDVIVLS | function: molecular association, regulation | protein binding: HDAC2 (induced) | PMID 28346453

Protein: Gatad2a (GATA zinc finger domain containing 2A)
Protein type: Transcription factor
UniProt: Q8CHY6
